MNXR152323: UDPglucose:1,2-diacylglycerol 3-D-glucosyltransferase

Reaction: UDP (MNXM1102128) + H(+) (MNXM1) + Glcbeta1->3acyl2Gro (MNXM726131) = UDP-alpha-D-glucose (MNXM1364019) + 1,2-Diacyl-sn-glycerol (MNXM738571)
Mass and charge balanced.
Compounds:
- UDP (MNXM1102128; chebi:58223), C9H11N2O12P2, charge -3, SMILES O=C1C=CN([C@@H]2O[C@H](COP(=O)([O-])OP(=O)([O-])[O-])[C@@H](O)[C@H]2O)C(=O)N1
- H(+) (MNXM1; mnx:PROTON), H, charge 1, SMILES [H+]
- Glcbeta1->3acyl2Gro (MNXM726131; seedM:cpd12452), C11H16O10*2, charge 0, SMILES [*]C(=O)OC[C@H](CO[C@@H]1O[C@H](CO)[C@@H](O)[C@H](O)[C@H]1O)OC([*])=O
- UDP-alpha-D-glucose (MNXM1364019; chebi:58885), C15H22N2O17P2, charge -2, SMILES O=C1C=CN([C@@H]2O[C@H](COP(=O)([O-])OP(=O)([O-])O[C@H]3O[C@H](CO)[C@@H](O)[C@H](O)[C@H]3O)[C@@H](O)[C@H]2O)C(=O)N1
- 1,2-Diacyl-sn-glycerol (MNXM738571; seedM:cpd11423), C5H6O5*2, charge 0, SMILES [*]C(=O)OCC(CO)OC([*])=O
EC numbers: 2.4.1.157 (Transferred entry: 2.4.1.336 and 2.4.1.337)

The same reaction in each source database:
- ModelSEED rxn06219 (UDPglucose:1,2-diacylglycerol 3-D-glucosyltransferase; R02689; UDP-glucose diacylglycerol glucosyltransferase): UDP-glucose + 1,2-Diacyl-sn-glycerol = UDP + Glcbeta1->3acyl2Gro
